Possible Homo sapiens genes, matched automatically to the figure's text: CD38, NAMPT, NAPRT, QPRT, SARM1

Caption: NAD+synthesis and catabolism. There are multiple routes to sustain NAD concentrations within the cell; de novo from tryptophan (Trp), through the Preiss–Handler pathway, or via nicotinamide (NAM) or nicotinamide riboside (NR) salvage pathways. Extracellular is shown to the left of the image, intracellular to the right. NAD+ consumption is shown in pink. Legend: Nicotinamide mononucleotide (NMN); extracellular nicotinamide phosphoribosyltransferase (eNAMPT); intracellular nicotinamide phosphoribosyltransferase (iNAMPT); nicotinate phosphoribosyltransferase (NAPRT); nicotinic acid mononucleotide (NAMN); quinolinate phosphoribosyltransferase (QPRT); nicotinic acid adenine dinucleotide (NAAD); nicotinamide riboside kinase 1 and 2 (NRK1–2); NAD+ synthase (NADS); NA phosphoribosyl–transferase (NAPRT); NAM mononucleotide transferases (NMNAT); poly(ADP–ribose) polymerases (PARP); sirtuins (SIRTs); Sterile alpha and TIR motif–containing 1 (SARM1); cyclic ADP–ribose synthases (cADPR).
Paper: Neuroprotection in Glaucoma: NAD+/NADH Redox State as a Potential Biomarker and Therapeutic Target. Bledi Petriti, et al. Cells. 2021 Jun;10(6):1402. PMC8226607, F1
Pathway figure: Neuroprotection in Glaucoma: NAD+/NADH Redox State as a Potential Biomarker and Therapeutic Target
